Reaction: 1,2-Diacyl-sn-glycerol(16:1(9Z)/20:5(5Z,8Z,11Z,14Z,17Z)) + Phosphatidylethanolamine(18:2(9Z,12Z)/22:6(4Z,7Z,10Z,13Z,16Z,19Z)) = 1-18:2(9Z,12Z)-2-lysophosphatidylethanolamine + Triacylglycerol (16:1(9Z)/20:5(5Z,8Z,11Z,14Z,17Z)/22:6(4Z,7Z,10Z,13Z,16Z,19Z))
Not balanced or not checked.
Compounds:
- 1,2-Diacyl-sn-glycerol(16:1(9Z)/20:5(5Z,8Z,11Z,14Z,17Z)) (MNXM1091529; biggM:12dgr1619Z205n3)
- Phosphatidylethanolamine(18:2(9Z,12Z)/22:6(4Z,7Z,10Z,13Z,16Z,19Z)) (MNXM1093897; biggM:pe182n6226n3)
- 1-18:2(9Z,12Z)-2-lysophosphatidylethanolamine (MNXM1091656; biggM:1agpe182)
- Triacylglycerol (16:1(9Z)/20:5(5Z,8Z,11Z,14Z,17Z)/22:6(4Z,7Z,10Z,13Z,16Z,19Z)) (MNXM1094211; biggM:tag1619Z205n3226n3)

The same reaction in each source database:
- BiGG: 1-18:2(9Z,12Z)-2-lysophosphatidylethanolamine + Triacylglycerol (16:1(9Z)/20:5(5Z,8Z,11Z,14Z,17Z)/22:6(4Z,7Z,10Z,13Z,16Z,19Z)) = 1,2-Diacyl-sn-glycerol(16:1(9Z)/20:5(5Z,8Z,11Z,14Z,17Z)) + Phosphatidylethanolamine(18:2(9Z,12Z)/22:6(4Z,7Z,10Z,13Z,16Z,19Z))

Names: Phospholipid: diacylglycerol acyltransferase (16:1(9Z)/20:5(5Z,8Z,11Z,14Z,17Z)/22:6(4Z,7Z,10Z,13Z,16Z,19Z))

Source identifiers: BiGG PLDAGAT_HDE_EPA_DHA_PE_16_c
MetaNetX MNXR161258
